Reaction: 3 H(+) (MNXM1) + glycolate (MNXM222) + D-erythrose 4-phosphate (MNXM258) + 2 ferrocyanide (MNXM729733) = 2 ferricyanide (MNXM729731) + keto-D-fructose 6-phosphate (MNXM89629) + H2O (WATER)
Mass and charge balanced.
Compounds:
- H(+) (MNXM1; mnx:PROTON), H, charge 1, SMILES [H+]
- glycolate (MNXM222; chebi:29805), C2H3O3, charge -1, SMILES O=C([O-])CO
- D-erythrose 4-phosphate (MNXM258; chebi:16897), C4H7O7P, charge -2, SMILES O=C[C@H](O)[C@H](O)COP(=O)([O-])[O-]
- ferrocyanide (MNXM729733; chebi:5032), C6FeN6, charge -4, SMILES N#C[Fe-4](C#N)(C#N)(C#N)(C#N)C#N
- ferricyanide (MNXM729731; chebi:5020), C6FeN6, charge -3, SMILES N#C[Fe-3](C#N)(C#N)(C#N)(C#N)C#N
- keto-D-fructose 6-phosphate (MNXM89629; chebi:57579), C6H11O9P, charge -2, SMILES O=C(CO)[C@@H](O)[C@H](O)[C@H](O)COP(=O)([O-])[O-]
- H2O (WATER; mnx:WATER), H2O, charge 0, SMILES [H]O[H]

The same reaction in each source database:
- SABIO-RK: H2O + D-Fructose 6-phosphate + 2 Hexacyanoferrate(III) = 2 H+ + D-Erythrose 4-phosphate + Glycolate + 2 Hexacyanoferrate(II)

Names: transketolase
EC numbers: 2.2.1.1 (transketolase)
Source identifiers: SABIO-RK 15554
MetaNetX MNXR194979
